Arachidonic acid metabolism
Source: KEGG, through Pathway Commons. Organism: Saccharomyces cerevisiae.
Linked maps: Eicosanoids; Linoleic acid metabolism
These relations were computed from reaction records, so a cited paper may support only one of the underlying steps.

Network:
- 15(S)-HPETE is consumed under control of GPX1 [PMID 2501828].
- 5(S)-HPETE is consumed under control of GPX1.
- glutathione is consumed under control of GPX1 [PMID 807573, 2501828, 3457020, 3619451, 3693360, 6816802 and 14 more].
- 15(S)-HPETE is used to produce 15(S)-HETE, glutathione disulfide [PMID 2501828].
- 5(S)-HPETE is used to produce 5(S)-HETE, glutathione disulfide.
- arachidonic acid is used to produce 1,2-diacyl-sn-glycero-3-phosphocholine(1+), Lecithin.
- 1,2-diacyl-sn-glycero-3-phosphocholine(1+) is used to produce arachidonic acid; 1-O-acyl-sn-glycero-3-phosphocholine(1+) [PMID 14551214, 17082194, 19416660].
- glutathione is used to produce 15(S)-HETE [PMID 2501828]; glutathione disulfide [PMID 807573, 2501828, 3457020, 3619451, 3693360, 6361026 and 16 more]; 5(S)-HETE.
- leukotriene C4 is used to produce 5-L-glutamyl amino acid; leukotriene D4 [PMID 6122208, 21447318].
- 1-O-acyl-sn-glycero-3-phosphocholine(1+) is used to produce 1,2-diacyl-sn-glycero-3-phosphocholine(1+) [PMID 12925777, 14551214, 16243729, 16704971, 16864775, 17082194 and 9 more]; Lecithin.
- alpha-amino acid is used to produce 5-L-glutamyl amino acid, leukotriene D4.
- Lecithin is used to produce 1-O-acyl-sn-glycero-3-phosphocholine(1+), arachidonic acid.
- GPX1 controls production of 15(S)-HETE [PMID 2501828]; glutathione disulfide [PMID 807573, 2501828, 3457020, 3619451, 3693360, 6816802 and 14 more]; 5(S)-HETE.
- 15(S)-HPETE reacts with glutathione [PMID 2501828].
- 5(S)-HPETE reacts with glutathione.
- arachidonic acid reacts with 1-O-acyl-sn-glycero-3-phosphocholine(1+).
- leukotriene C4 reacts with alpha-amino acid.

Genes (1): GPX1
Small molecules (14): 1,2-diacyl-sn-glycero-3-phosphocholine(1+); 1-O-acyl-sn-glycero-3-phosphocholine(1+); 15(S)-HETE; 15(S)-HPETE; 5(S)-HETE; 5(S)-HPETE; 5-L-glutamyl amino acid; Lecithin; alpha-amino acid; arachidonic acid; glutathione; glutathione disulfide; leukotriene C4; leukotriene D4